Relations of Homo sapiens TRPM3 in Comparative Toxicogenomics Database, through Pathway Commons
This database curates links between chemicals and genes. Its gene-to-gene pairs are inferred by rule, often only because both genes are linked to the same chemical, so the cited papers may not show a direct effect.

TRPM3 has its expression controlled by NOG [PMID 27188386].
TRPM3 is affected by 2,2',5,5'-tetrachlorobiphenyl [PMID 36804509]; Arsenic Trioxide [PMID 20458559]; CGP 52608 [PMID 28238834]; N(alpha)-methyl-L-tryptophan [PMID 31054353]; Zinc deficiency [PMID 22171008]; aflatoxin B1 [PMID 27153756, 30157460]; all-trans-retinoic acid [PMID 21934132]; amphotericin B [PMID 28534445]; benzo[a]pyrene [PMID 27901495]; bis(2-ethylhexyl) phthalate [PMID 31163220]; bisphenol A [PMID 31601247]; carbamazepine [PMID 25979313]; cyclosporin A [PMID 22147139]; dorsomorphin [PMID 27188386]; entinostat [PMID 26272509, 27188386]; fulvestrant [PMID 31601247]; methylmercury chloride [PMID 23179753, 27188386, 28001369]; paracetamol [PMID 29067470, 32479839]; propanal [PMID 26079696]; sarin [PMID 19522546]; sodium arsenite [PMID 29301061]; thimerosal [PMID 27188386]; trichostatin A [PMID 24935251]; valproic acid [PMID 23179753, 24896083, 24935251, 26272509, 27188386, 28001369]; vorinostat [PMID 26272509, 27188386].
TRPM3 is in a complex with RORA.